Reaction: (5Z,9E,14Z)-(8xi,11R,12S)-11,12-epoxy-8-hydroxyicosa-5,9,14-trienoate hydrolase
KEGG reaction R04609

[Equation]
(5Z,9E,14Z)-(8xi,11R,12S)-11,12-Epoxy-8-hydroxyicosa-5,9,14-trienoic acid + H2O <=> (5Z,9E,14Z)-(8xi,11xi,12S)-8,11,12-Trihydroxyicosa-5,9,14-trienoate

[Compounds]
- H2O (C00001, H2O)
- (5Z,9E,14Z)-(8xi,11xi,12S)-8,11,12-Trihydroxyicosa-5,9,14-trienoate (C04843, C20H34O5)
- (5Z,9E,14Z)-(8xi,11R,12S)-11,12-Epoxy-8-hydroxyicosa-5,9,14-trienoic acid (C04849, C20H32O4)

[Substrate-product pairs]
- (5Z,9E,14Z)-(8xi,11xi,12S)-8,11,12-Trihydroxyicosa-5,9,14-trienoate / (5Z,9E,14Z)-(8xi,11R,12S)-11,12-Epoxy-8-hydroxyicosa-5,9,14-trienoic acid (RC01184)

[Enzymes]
- hepoxilin-epoxide hydrolase (EC 3.3.2.7)

[Cross-references]
- RHEA: 16668
